Reaction: Novobiocic acid + dTDP-L-noviose <-> dTDP + Desmethyldescarbamoylnovobiocin (SABIO-RK)

Streptomyces niveus: L-noviosyl transferase (EC 2.4.1.302), novM (Q9L9F5). Source: Mass spectrometric characterization of a three-enzyme tandem reaction for assembly and modification of the novobiocin skeleton (PMID 15218104).
  dTDP-L-noviose + Novobiocic acid => Desmethyldescarbamoylnovobiocin + dTDP; rate law Sequential Bi Bi; pH 6; concentration(dTDP-L-noviose) 0.0001 M, kcat/Km(Novobiocic acid) 9.333e+04 ± 1.167e+04 M^-1 s^-1, kcat 3.65 ± 0.1 s^-1, Km(Novobiocic acid) 3.9e-05 ± 4e-06 M, concentration(Novobiocic acid) 5e-06 to 5e-05 M